TAF1C
Organism: Homo sapiens
Identifier: Q15572
Protein name: TATA box-binding protein-associated factor RNA polymerase I subunit C

Regulation collected from pathway and interaction resources:
- ATM (Serine-protein kinase ATM) acts on TAF1C [SPIKE; PMID 17525332]
- CDC14B (Dual specificity protein phosphatase CDC14B) activates TAF1C [SIGNOR; PMID 26023773]
- TRIM24 (Transcription intermediary factor 1-alpha) acts on TAF1C [HPRD, PhosphoPoint; PMID 12393749]
- Signalling regulators without a cited paper, each activates TAF1C: KAT2B [Wang]
- Binding partners, no direction known: RRN3 [HINT, HPRD; PMID 11250903, 12393749]; SET [IntAct, SPIKE; PMID 17318177]; TAF1A [HINT, HPRD, SPIKE, Wang; PMID 33961781, 7801123, 16713569]; TAF1B [HINT, HPRD, IntAct, SPIKE, Wang; PMID 17318177, 33961781, 7801123, 16713569]; TAF1D [HINT, Lit-BM-17; PMID 17318177, 19615732, 33961781, 26186194]; TBP [DIP, HINT, HPRD, IntAct, SPIKE; PMID 7801130, 17268553, 17318177, 7801123, 16713569]; TP53 [HPRD, SPIKE; PMID 10913176, 16713569]; UBTF [BioGRID, HINT; PMID 10913176, 11698641]

Intercellular roles and location: intracellular